CSMD3: innate immunity interactions
Curated in InnateDB. Organism: Homo sapiens.

- CSMD3 interacts with CREB1 (physical association; CSMD3 dna). chromatin immunoprecipitation array, lymphocyte, chronic myeloid leukemia cell line, PMID 18160048